Organism: Desulfuromonadales
Source: RegPrecise 3
Regulator type: Transcription factor
Regulation mode: repressor (activator)
Genomes: Geobacter uraniumreducens Rf4 (5 genes); Geobacter sulfurreducens PCA (8 genes); Geobacter metallireducens GS-15 (7 genes); Desulfuromonas acetoxidans DSM 684 (4 genes); Geobacter sp. FRC-32 (6 genes); Pelobacter carbinolicus str. DSM 2380 (8 genes); Pelobacter propionicus DSM 2379 (12 genes); Geobacter lovleyi SZ (11 genes); Geobacter sp. M21 (11 genes)
Most common sites: ATGAAAGTGATAATCAA, GTGAAAATCACTTTCAA, TTGAAAAAGACTTTCAA, ATGAAAGTGGATATCAA, ATGATATTCACTTTCAG, CTGAAAGTGATTTTCAC

Regulated gene orthologs, most conserved first:
- fur (Ferric uptake regulation protein FUR): 9 of 9 genomes (Gura_3002, GSU1379, Gmet_2445, Dace_1982, Geob_2252, Pcar_1952, Ppro_0772, Glov_2468, GM21_2626)
- feoB1 (Ferrous iron transport protein B): 8 of 9 genomes (Gura_3001, GSU1380, Gmet_2444, Geob_2253, Pcar_1951, Ppro_3681, Glov_2467, GM21_2625)
- Gura_3000 (hypothetical protein): 8 of 9 genomes (Gura_3000, GSU1381, Gmet_2443, Geob_2254, Pcar_3335, Ppro_0774, Glov_2466, GM21_2624)
- ideR (iron (metal) dependent repressor, DtxR family): 8 of 9 genomes (Gura_2999, GSU1382, Gmet_2442, Geob_2255, Pcar_1950, Ppro_3680, Glov_2465, GM21_2623)
- Gmet_2833 (hypothetical protein): 6 of 9 genomes (GSU3273, Gmet_2833, Geob_0727, Pcar_0068, Ppro_0788, GM21_1219)
- PF10087 (hypothetical protein): 5 of 9 genomes (Gmet_2832, Dace_0095, Pcar_1337, Ppro_0789, Glov_1790)
- psp (Iron-regulated porin, similar to phosphate-selective porin): 4 of 9 genomes (Gura_0930, Gmet_2944, Geob_1748, GM21_0447)
- feoA1 (Ferrous iron transport protein A): 4 of 9 genomes (GSU3270, Ppro_0791, Glov_1787, GM21_3767)
- feoA2 (Ferrous iron transport protein A): 3 of 9 genomes (Ppro_0792, Glov_1786, GM21_3766)
- feoB2 (Ferrous iron transport protein B): 3 of 9 genomes (Ppro_0793, Glov_1785, GM21_3765)
- Ppro_0794 (hypothetical protein): 3 of 9 genomes (Ppro_0794, Glov_1784, GM21_3764)
- PF04966 (Iron-regulated porin, similar to carbohydrate-selective porin OprB): 2 of 9 genomes (GSU3271, GM21_3768)
- feoA (Ferrous iron transport protein A): 2 of 9 genomes (Dace_2814, Pcar_0883)
- feoB (Ferrous iron transport protein B): 2 of 9 genomes (Dace_2815, Pcar_0882)
- Glov_1782 (hypothetical protein): 1 of 9 genomes (Glov_1788)

Regulog: Fur - Desulfuromonadales
Biological process: Iron homeostasis
Effector: Iron ion, (Fe2+)
Regulator family: FUR
